Organism: Homo sapiens
Source: miRTarBase
Content: experimentally tested microRNA to target interactions; genes are those of the organism named

Weak evidence from HITS-CLIP, PMID 19536157 (2):
CSNK1G3, TUBGCP3

Weak evidence from HITS-CLIP, PMID 23313552 (9):
- PRSS22 (serine protease 22)
- BTG1 (BTG anti-proliferation factor 1)
- CEP135 (centrosomal protein 135)
- NR3C1 (nuclear receptor subfamily 3 group C member 1)
- PBK (PDZ binding kinase)
- TIAL1 (TIA1 cytotoxic granule associated RNA binding protein like 1)
- NDUFS3 (NADH:ubiquinone oxidoreductase core subunit S3)
- POLR3F (RNA polymerase III subunit F)
- CNEP1R1 (CTD nuclear envelope phosphatase 1 regulatory subunit 1)

Weak evidence from HITS-CLIP, PMID 23824327 (10):
AGTPBP1 ARAP2 CCN2 HEYL PER2 PRRC2B SLC35B1 WWC2 ZNF516 ZNF664

Weak evidence from HITS-CLIP, PMID 27418678 (1):
- HTR3B (5-hydroxytryptamine receptor 3B)

Weak evidence from PAR-CLIP, HITS-CLIP, PMID 21572407 (2):
- TSEN34 (tRNA splicing endonuclease subunit 34)
- LONRF3 (LON peptidase N-terminal domain and ring finger 3)

Weak evidence from PAR-CLIP, PMID 20371350 (11):
- FXR1 (FMR1 autosomal homolog 1)
- RAMAC (RNA guanine-7 methyltransferase activating subunit)
- YWHAH (tyrosine 3-monooxygenase/tryptophan 5-monooxygenase activation protein eta)
- RAB18 (RAB18, member RAS oncogene family)
- TMED2 (transmembrane p24 trafficking protein 2)
- SET (SET nuclear proto-oncogene)
- HMGB1 (high mobility group box 1)
- ZBTB16 (zinc finger and BTB domain containing 16)
- GOLT1B (golgi transport 1B)
- PMAIP1 (phorbol-12-myristate-13-acetate-induced protein 1)
- SERBP1 (SERPINE1 mRNA binding protein 1)

Weak evidence from PAR-CLIP, PMID 21572407 (13):
- AKAP1 (A-kinase anchoring protein 1)
- ATXN7L3B (ataxin 7 like 3B)
- BRIX1 (biogenesis of ribosomes BRX1)
- CYB5B (cytochrome b5 type B)
- DNAJC28 (DnaJ heat shock protein family (Hsp40) member C28)
- ELOVL5 (ELOVL fatty acid elongase 5)
- MRPL34 (mitochondrial ribosomal protein L34)
- NFYB (nuclear transcription factor Y subunit beta)
- PURB (purine rich element binding protein B)
- RHEBP1 (RHEB pseudogene 1)
- STC2 (stanniocalcin 2)
- TRIM36 (tripartite motif containing 36)
- VENTX (VENT homeobox)

Weak evidence from PAR-CLIP, PMID 22012620 (8):
ABCD2, ACVR1C, DOCK7, IKBKE-AS1, OLAH, PHAF1, SEC22C, TOB1

Weak evidence from PAR-CLIP, PMID 22100165 (6):
- ANKRD17 (ankyrin repeat domain 17)
- DEK (DEK proto-oncogene)
- HAVCR1 (hepatitis A virus cellular receptor 1)
- LOH12CR2 (loss of heterozygosity on chromosome 12, region 2)
- SETD9 (SET domain containing 9)
- SNRPD1 (small nuclear ribonucleoprotein D1 polypeptide)

Weak evidence from PAR-CLIP, PMID 22291592 (1):
- KMT2A (lysine methyltransferase 2A)

Weak evidence from PAR-CLIP, PMID 23446348 (10):
ACVR1B, GPR158, LSM14A, AGO2, PPWD1, BTBD3, EDEM3, SLC8A1, NUP54, UBE2D1

Weak evidence from PAR-CLIP, PMID 23592263 (15):
- GIGYF1 (GRB10 interacting GYF protein 1)
- ARPP19 (cAMP regulated phosphoprotein 19)
- TWF1 (twinfilin actin binding protein 1)
- TRPS1 (transcriptional repressor GATA binding 1)
- SKI (SKI proto-oncogene)
- SLC38A2 (solute carrier family 38 member 2)
- AHCY (adenosylhomocysteinase)
- TASOR2 (transcription activation suppressor family member 2)
- NECAB3 (N-terminal EF-hand calcium binding protein 3)
- CBX4 (chromobox 4)
- B3GNT2 (UDP-GlcNAc:betaGal beta-1,3-N-acetylglucosaminyltransferase 2)
- MYC (MYC proto-oncogene, bHLH transcription factor)
- CALM3 (calmodulin 3)
- ANKRD11 (ankyrin repeat domain 11)
- MLLT10 (MLLT10 histone lysine methyltransferase DOT1L cofactor)

Weak evidence from PAR-CLIP, PMID 26701625 (3):
SYT1 PTPRB SEMA6B

Weak evidence from PAR-CLIP, PMID 27292025 (1):
ZBTB34

microRNA: hsa-miR-4699-3p
